Pathway: L-arginine degradation via ADI pathway
Organism: Rhodococcus erythropolis (strain PR4 / NBRC 100887)

Class: Amino-acid degradation

Sub-pathway: carbamoyl phosphate from L-arginine
Step 1 of 2: Arginine deiminase, gene arcA (RER_43760), UniProt C1A399, EC 3.5.3.6
  L-arginine + H2O = L-citrulline + NH4(+) [RHEA:19597]
  Location: Cytoplasm
  Evidence for the pathway: by sequence model
